Curated chemical-gene interactions, Comparative Toxicogenomics Database
Organism: Mus musculus

The compound results in increased expression of mRNA:
- Abcc1, Abcc2, Abcc4, Gclc, Hmox1, Nqo1 (PMID 18617210)
- Gsta4 (PMID 19482077)

The compound results in increased expression of protein:
- Il6, Tnf (PMID 15781289)
- Gsta4 (PMID 19482077)
- Nqo1 (PMID 18617210)

The compound affects the localization of protein:
- Nfe2l2 (PMID 18617210)

Interactions in context:
- [the compound co-treated with Hydrogen Peroxide] inhibits the reaction [MT1 protein binds to Cadmium] (PMID 22001350)
- [the compound co-treated with Hydrogen Peroxide] inhibits the reaction [MT1 protein binds to Zinc] (PMID 22001350)
- the compound results in increased oxidation of [MT1 protein binds to Zinc] (PMID 22001350)
- [the compound co-treated with Hydrogen Peroxide] inhibits the reaction [MT2 protein binds to Cadmium] (PMID 22001350)
- the compound inhibits the reaction [Doxorubicin results in increased expression of NOS2 mRNA] (PMID 12490132)
- the compound inhibits the reaction [Doxorubicin results in increased expression of NOS2 protein] (PMID 12490132)
- the compound inhibits the reaction [Lipopolysaccharides results in increased expression of NOS2 protein] (PMID 11461780)

Effects on cell and tissue processes:
- the compound results in increased response to oxidative stress, in Kidney (PMID 17569222)
- tetrahydrocurcumin inhibits the reaction [the compound results in increased response to oxidative stress], in Kidney (PMID 17569222)

Compound: ferric nitrilotriacetate (MeSH C020326)
